enabled by TUB2 Scer
Organism: Saccharomyces cerevisiae S288C
Type: Gene Ontology causal activity model

Activities:
1. structural constituent of cytoskeleton, enabled by TUB2 [direct assay: PMID 9488492]

Gene products: TUB2